5,6-Dihydro-uracil + H2O = Ureido-propanoic acid ( Pyrimidine Nucleotides and Nucleosides metabolism )
Source: INOH, through Pathway Commons. Organism: Homo sapiens.
Genes (1): DPYS
Small molecules (2): 5,6-dihydrouracil; N-carbamoyl-beta-alanine
The pairs below are inferred automatically from reactions and complexes. Any citations are for those, not for the pair itself. Where INOH names a whole class, such as kinases, every member is listed, tested or not.

Binary relations derived from the pathway's reactions:
- 5,6-dihydrouracil is consumed under control of DPYS [PMID 8973361, 9718352].
- N-carbamoyl-beta-alanine is consumed under control of DPYS.
- 5,6-dihydrouracil is used to produce N-carbamoyl-beta-alanine.
- N-carbamoyl-beta-alanine is used to produce 5,6-dihydrouracil.
- DPYS controls production of 5,6-dihydrouracil, N-carbamoyl-beta-alanine.